Androstenedione
Pimephales promelas, Comparative Toxicogenomics Database, MeSH D000735

Androstenedione binds to protein:
- AR (PMID 15597887)
